Reactions of EC class 1.16.1 outside named pathways (BKMS-react)

- [methionine synthase] reductase (EC 1.16.1.8): [methionine synthase]-methylcob(I)alamin + S-adenosylhomocysteine + NADP+ = [methionine synthase]-cob(II)alamin + NADPH + S-adenosyl-L-methionine
   note: natural substrates, protein
   ids: KEGG R05182; BRENDA BS319460,BS395026
- ferric-chelate reductase (NADH) (EC 1.16.1.7): NADH + Fe3+ = NAD+ + Fe2+
   note: natural substrates
   ids: KEGG R00092; SABIO-RK 674; BRENDA BS370236
- ferric-chelate reductase (NADPH) (EC 1.16.1.9): 2 Fe(II) + NADP+ + H+ = 2 Fe(III) + NADPH
   note: natural substrates
   ids: SABIO-RK 14592; BRENDA BS427859
- [methionine synthase] reductase (EC 1.16.1.8): 2 ferricytochrome c + NADPH = 2 ferrocytochrome c + NADP+ + H+
   note: natural substrates
   ids: SABIO-RK 7252; BRENDA BS189439
-  (EC 1.16.1): Cu2+ + NADH = Cu+ + NAD+ + H+
   note: natural substrates
   ids: MetaCyc R170-RXN
- ferric-chelate reductase [NAD(P)H] (EC 1.16.1.10): siderophore-bound Fe(II) + NADP+ + H+ = siderophore-bound Fe(III) + NADPH
   note: natural substrates
   ids: MetaCyc RXN-14961,RXN-20767
- ferric-chelate reductase [NAD(P)H] (EC 1.16.1.10): siderophore-bound Fe(II) + NAD+ + H+ = siderophore-bound Fe(III) + NADH
   note: natural substrates
   ids: MetaCyc RXN-14961_WOP
- ferric-chelate reductase [NAD(P)H] (EC 1.16.1.10): siderophore + NADP+ + Fe2+ = siderophore-bound Fe(III) + NADPH + H+
   note: natural substrates
   ids: MetaCyc RXN-20766
- ferric-chelate reductase [NAD(P)H] (EC 1.16.1.10); ferric-chelate reductase (NADH) (EC 1.16.1.7): siderophore + NAD+ + Fe2+ = siderophore-bound Fe(III) + NADH + H+
   note: natural substrates
   ids: MetaCyc RXN-20766_WOP,RXN-20768
- ferric-chelate reductase (NADPH) (EC 1.16.1.9): Fe2+ + siderophore + NADP+ = siderophore-bound Fe(III) + NADPH + H+
   note: natural substrates
   ids: MetaCyc RXN0-6555
- ferric-chelate reductase (NADPH) (EC 1.16.1.9): Fe2+ + N-(2,3-dihydroxybenzoyl)-L-serine trimer + NADP+ = iron(III)-[N-(2,3-dihydroxybenzoyl)-L-serine trimer] complex + NADPH + H+
   note: natural substrates
   ids: MetaCyc RXN0-6941
- ferric-chelate reductase (NADPH) (EC 1.16.1.9): Fe2+ + N-(2,3-dihydroxybenzoyl)-L-serine + NADP+ = iron(III)-[N-(2,3-dihydroxybenzoyl)-L-serine] complex + NADPH + H+
   note: natural substrates
   ids: MetaCyc RXN0-7313
- ferric-chelate reductase (NADPH) (EC 1.16.1.9): Cu+ + NADP+ + H+ = Cu2+ + NADPH
   note: natural substrates
   ids: MetaCyc RXN3O-9888
- ferric-chelate reductase [NAD(P)H] (EC 1.16.1.10); ferric-chelate reductase (NADH) (EC 1.16.1.7): 2 Fe(II)-siderophore + NAD+ + H+ = 2 Fe(III)-siderophore + NADH
   note: natural substrates, generic
   ids: BRENDA BR40374
- cyanocobalamin reductase (EC 1.16.1.6): 2 cob(II)alamin-[cyanocobalamin reductase] + 2 hydrogen cyanide + NADP+ = 2 cyanocob(III)alamin + 2 [cyanocobalamin reductase] + NADPH + H+
   note: natural substrates, generic
   ids: BRENDA BR40375
- [methionine synthase] reductase (EC 1.16.1.8): 2 [methionine synthase]-methylcob(III)alamin + 2 S-adenosyl-L-homocysteine + NADP+ = 2 [methionine synthase]-cob(II)alamin + NADPH + H+ + 2 S-adenosyl-L-methionine
   note: natural substrates
   ids: BRENDA BR43838
- ferric-chelate reductase [NAD(P)H] (EC 1.16.1.10); ferric-chelate reductase (NADPH) (EC 1.16.1.9): 2 Fe(II)-siderophore + NADP+ + H+ = 2 Fe(III)-siderophore + NADPH
   note: natural substrates, generic
   ids: BRENDA BR49643